Data on one enzyme class from the literature (BRENDA) (part 1 of 11)
Reaction: alpha,alpha-trehalose + H2O = beta-D-glucose + alpha-D-glucose

Enzyme: EC 3.2.1.28: alpha,alpha-trehalase.
Class: Hydrolases > Glycosylases > Glycosidases, i.e. enzymes that hydrolyse O- and S-glycosyl compounds
Synonyms: acid (non regulatory) trehalase, acid non-regulatory trehalase, acid trehalase, alkaline trehalase, alpha,alpha glucoside 1-glucohydrolase, alpha,alpha trehalase, alpha,alpha trehalose glucohydrolase, alpha,alpha'-trehalose 1-D-glucohydrolase, Alpha,alpha-trehalase, Alpha,alpha-trehalose glucohydrolase, alpha-glucoside-1-glucohydrolase, Atc1p, Ath1, ATHA, ATM1, GH37 trehalase, glucose alpha-1,1-glucose hydrolase, membrane-bound SfTre2, MSMEG 4528, neutral regulatory trehalase, neutral trehalase, NT-INV, Ntc1p, NTH1, Nth1p, Nth2p, NTHA, Ntp1p, SeTre-1, SeTre-2, SfTre1, soluble P I type trehalase, soluble P II type trehalase, soluble trehalase, THA, Tre-2, TRE1, Tre37A, TreA, treB, TreF, Treh, Treh1, Treh2, trehalase, trehalase-invertase
BRENDA pathways: cellulose degradation; metabolism of disaccharids
KEGG pathways: Biosynthesis of secondary metabolites; Galactose metabolism; Starch and sucrose metabolism
MetaCyc pathways: cellulose degradation II (fungi); cyclobis-(1rarr6)-alpha-nigerosyl degradation; melibiose degradation; starch degradation I; sucrose degradation III (sucrose invertase); sucrose degradation V (sucrose alpha-glucosidase); trehalose degradation II (cytosolic); trehalose degradation VI (periplasmic)
Protein:
- Sus scrofa, Oryctolagus cuniculus, Saccharomyces cerevisiae, Frankia sp., Frankia sp. ArI3, Neurospora crassa, Thermomyces lanuginosus, Dictyostelium discoideum, Komagataella pastoris, Komagataella pastoris Y55, Drosophila melanogaster, Trichoderma reesei, Rhynchosciara americana, Rattus norvegicus, Apis mellifera, Phycomyces blakesleeanus, Galleria mellonella, Rhodotorula mucilaginosa, Bombyx mori, Homo sapiens, Escherichia coli, Lobosphaera sp., Halorhodospira halochloris, Schizosaccharomyces pombe, Mus musculus, Ascaris suum, Metarhizium flavoviride, Metarhizium flavoviride SCB1-2i, Lentinula edodes, Amanita muscaria, Medicago sativa, Thermochaetoides thermophila, Diatraea saccharalis, Musca domestica, Spodoptera frugiperda, Tenebrio molitor, Escherichia coli Mph2, Rhizopus microsporus var. rhizopodiformis, Phaseolus vulgaris, Mycolicibacterium smegmatis, Mycolicibacterium smegmatis b11, Arabidopsis thaliana, Schizosaccharomyces pombe 968, Fusarium oxysporum, Medicago truncatula, Saccharomyces boulardii (nom. inval.), Chironomus riparius, Cyberlindnera jadinii, Rhodnius prolixus, Escherichia coli K12 DH5alpha, Ralstonia solanacearum, Aspergillus niger, Mycothermus thermophilus, Trichocladium griseum, Zunongwangia sp., Enterobacter cloacae, Escherichia coli MT78, Nostoc sp., Rhodothermus sp. [Yoneyama 1987, Morin 1987, Dellamora-Ortiz 1986, Yokota 1986, Lopez 1985, Galand 1984, Bharadwaj 1999, Killick 1983, Thevelein 1982, Bargiello 1980, Vijayakumar 1978, Terra 1978, Nakano 1977, Kelly 1976, Talbot 1975, Sasajima 1975, van Assche 1975, Van Solingen 1975, Kalf 1958, Biswas 1996, Temesvari 1997, Mansure 1992, Mohd 1990, Su 1994, Egorova 1991]
- further papers [Sasai-Takedatsu 1996, Mittenbuehler 1991, Alizadeh 1996, Horlacher 1996, Nakano 1994, Herzog 1990, Franco 2003, Gartner 2002, Lee 2001, Dmitryjuk 2003, Small 2004, Beltran 2000, Uhland 2000, Yarar 2000, Murata 2001, Wisser 2000, Paredes 2004, Wolska-Mitaszko 2005, Lucio-Eterovic 2005a, Silva 2006, Martins 2006, de Aquino 2005, Parrou 2005, Dmitryjuk 2005, Silva 2004]
- further papers [Garcia 2005, Jules 2008, Basu 2008, Carroll 2007, Frison 2007, Panni 2008, Huang 2006, Vicente-Soler 2007, Wolska-Mitaszko 2007, Ouyang 2009, Lopez 2008, Buts 2008, Mori 2009, Cardona 2010, Forcella 2010, Ujita 2011, Lahiri 2012, Santos 2012, Cipolla 2014, Kosciow 2014, Barraza 2013, Chen 2014, Svanstroem 2013, Kadowaki 1996b, Lucio-Eterovic 2005b]
- further papers [Cheng 2016, Adhav 2019, Pavanelo 2018, Sakaguchi 2020]
- 2 nonglycoprotein enzyme forms: A1 and B1 and 2 glycoprotein enzyme form A2 and B2; Oryctolagus cuniculus [Nakano 1985]
- K12; Escherichia coli [Repoila 1991]
- SBUG 724; Blastobotrys adeninivorans, Blastobotrys adeninivorans SBUG 724 [Buettner 1992]
- cultivar Giza 1; Cicer arietinum [Kord 2013]
- ecotype Columbia-0; Arabidopsis sp. [Müller 2001]
- gene ATC1; Candida albicans [Pedreno 2004]
- genes SeTre-1 and SeTre-2; Spodoptera exigua [Chen 2010]
- intracellular and extracellular threhalase; Mycothermus thermophilus [Kadowaki 1996a]
- isoform Atc1p; isoform Ntc1p; Candida albicans [Sanchez-Fresneda 2009]
- isoform Ath1; Saccharomyces cerevisiae [Garre 2009a]
- isolated from brazilian soil; [Humicola] grisea var. thermoidea [Lucio-Eterovic 2005a]
- isolated from indian soil; Mycothermus thermophilus, Mycothermus thermophilus 77.7.8 [Lucio-Eterovic 2005a]
- isozymes trehalase type 1 and 2; Bombyx mori [Mitsumasu 2005]
- neutral Nth1 and Nth2 and acid Ath1, encoded by gene ath1; Saccharomyces cerevisiae [He 2009]
- neutral trehalase and acid trehalase isozymes encoded by the NTH1 and ATH1 genes; Saccharomyces cerevisiae, Saccharomyces cerevisiae MCY1264 [Garre 2009b]
- strain CAI4; Candida albicans, Candida albicans CAI-4 [Pedreno 2007]
- strain DSM 4252T; Rhodothermus marinus [Jorge 2008]
- suc2 mutant; Saccharomyces cerevisiae [Mittenbuehler 1988]
- termites; Termitoidae [Jin 2009]
- two enzyme activities, C-trehalase and V-trehalase; Saccharomyces cerevisiae [Londesborough 1984]
- var. coprophilum; Thermochaetoides thermophila [De Almeida 1999]
- var. thermoidea; Trichocladium griseum [Zimmermann 1990]
- var. therrnoidea; Trichocladium griseum [Cardello 1994]
- A0A0F6PAZ3 (Hübner); Helicoverpa armigera [Ai 2018a, Ai 2018b]
- A0A0F6PB63; Helicoverpa armigera [Adhav 2018]
- A0A0G4DBK0, TV1338 (Q978S7); Thermoplasma volcanium, Thermoplasma volcanium GSS1 [Sakaguchi 2020]
- A0A2S1WCH9; Holothuria leucospilota [Huo 2018]
- A0A2Z5U3T3; Sulfolobus acidocaldarius [Lee 2018]
- A4WBE4; Enterobacter sp., Enterobacter sp. 638 [Barraza 2013]
- A6MIZ4; Physcomitrium patens [Barraza 2013]
- A7XZC0 (isoform Tre-2); Spodoptera exigua [Tang 2008]
- A8J4S9; Apis mellifera [Lee 2007, Barraza 2013]
- A9XE63; Metarhizium anisopliae [Barraza 2013]
- A9XE63 (fragment); Metarhizium anisopliae [Liu 2007]
- A9XE63 (fragment; subspecies Metarhizium anisopliae acridum, strain CQMa102); Metarhizium anisopliae [Zhao 2006]
- ATC1 (Q5AAU5); Candida albicans, Candida albicans ATCC MYA-2876 [Maicas 2016, Sakaguchi 2020]
- ATC1 (Q6FU75); Nakaseomyces glabratus, Nakaseomyces glabratus ATCC 2001, Nakaseomyces glabratus BCRC 20586, Nakaseomyces glabratus CBS 138, Nakaseomyces glabratus JCM 3761, Nakaseomyces glabratus NBRC 0622, Nakaseomyces glabratus NRRL Y-65 [Sakaguchi 2020]
- ATH1 (P48016); Saccharomyces cerevisiae [Barraza 2013]
- ATH1 (P48016), NTH1 (P32356), NTH2 (P35172); Saccharomyces cerevisiae [Sakaguchi 2020]
- ATH1 (Q6FMU4), A0A0W0DQ98, NTH2 (Q6FWN0); Nakaseomyces glabratus, Nakaseomyces glabratus ATCC 2001, Nakaseomyces glabratus BCRC 20586, Nakaseomyces glabratus CBS 138, Nakaseomyces glabratus JCM 3761, Nakaseomyces glabratus NBRC 0622, Nakaseomyces glabratus NRRL Y-65 [Van Ende 2021]
- B0M0J3; Spodoptera exigua [Barraza 2013]
- B5ATV4; Spodoptera frugiperda [Barraza 2013]
- B5ATV4, Q0ZIF5 (B5ATV4: membrane-bound trehalase SfTre2; membrane-bound isozyme SfTre2; Q0ZIF5: soluble trehalase SfTre1; soluble isozyme SfTre1); Spodoptera frugiperda [Silva 2009]
- B6ZIV1 (gene treH); Nostoc punctiforme, Nostoc punctiforme IAM M-15 [Yoshida 2009]
- BB8028_0003g07070 (A1YQE2); Beauveria bassiana [Liu 2011]
- D2KHI9, D2KHJ0; Spodoptera litura [Zou 2013]
- D4I261; Erwinia amylovora [Barraza 2013]
- J7EJ73; Chironomus riparius [Cipolla 2014]
- LACBIDRAFT_245054 (B0CV22), LACBIDRAFT_297216 (B0DA99); Laccaria bicolor [Barraza 2013]
- MSMEG_4535 (A0R0W9); Mycolicibacterium smegmatis, Mycolicibacterium smegmatis ATCC 700084, Mycolicibacterium smegmatis mc(2)155 [Sakaguchi 2020]
- NEUTE1DRAFT_75289 (F8MBS5); Neurospora tetrasperma [Barraza 2013]
- NTC1 (P52494); Candida albicans [Barraza 2013]
- NTC1 (P52494), ATC1 (Q5AAU5); Candida albicans [Sakaguchi 2020]
- NTH1 (A4QMP6); Rhizophagus intraradices [Ocon 2007]
- NTH1 (P32356); Saccharomyces cerevisiae, Saccharomyces cerevisiae ATCC 204508 [Maicas 2016]
- NTH1 (P32356), ATH1 (P48016), NTH2 (P35172); Saccharomyces cerevisiae ATCC 204508 [Sakaguchi 2020]
- NTL (Q6Q5X7); Metarhizium acridum [Barraza 2013]
- ntl1 (Q9HDE9); Metarhizium anisopliae Ma2575, Metarhizium anisopliae Ma473, Metarhizium anisopliae TIB2-1ii [Small 2004]
- NtTRE (D2KWM9); Nicotiana tabacum [Barraza 2013]
- P32358, treh-2 (Q3MV18) (P32358: treh-1, soluble trehalase; treh-2 (Q3MV18): treh-2, integral membrane trehalase); Bombyx mori [Kamei 2011]
- P32359; Tenebrio molitor [Gomez 2013]
- Q0ZIF5; Spodoptera frugiperda [Silva 2010]
- Q3BXX2; Xanthomonas campestris [Barraza 2013]
- Q6UDD9; Metarhizium anisopliae SCB2-2i [Small 2004]
- Q6UDD9, Q6UDE0, ntl1 (Q9HDE9); Metarhizium anisopliae [Small 2004]
- Q6UDE0; Metarhizium anisopliae SCB1-2i [Small 2004]
- Q9XEY7; Glycine max [Barraza 2013]
- Rv2402 (P71741); Mycobacterium tuberculosis, Mycobacterium tuberculosis ATCC 25618, Mycobacterium tuberculosis H37Rv [Sakaguchi 2020]
- Ta0286 (Q9HLE2); Thermoplasma acidophilum, Thermoplasma acidophilum AMRC-C165, Thermoplasma acidophilum ATCC 25905, Thermoplasma acidophilum JCM 9062, Thermoplasma acidophilum NBRC 15155 [Sakaguchi 2020]
- Tre-1 (C0LZJ6), Tre-2 (C0LZJ7) (Tre-1 (C0LZJ6): NlTre-1; brown planthopper, gene NlTre-1 encoding the soluble isozyme; Tre-2 (C0LZJ7): NlTre-2; brown planthopper, gene NlTre-2 encoding the membrane-bound isozyme); Nilaparvata lugens [Gu 2009]
- tre-2 (Q9GYK9); Caenorhabditis elegans [Barraza 2013]
- TRE1 (Q9SU50); Arabidopsis thaliana [Barraza 2013]
- tre1 (Q9XGH9); Medicago truncatula [Barraza 2013]
- treA (A1XBT9); Rhodothermus marinus [Jorge 2007]
- treA (P13482); Escherichia coli [Gibson 2007, Barraza 2013, Drikic 2018]
- treA (P13482), treF (P62601); Escherichia coli [Sakaguchi 2020]

References:
[Mittenbuehler 1988] Mittenbuehler, K.; Holzer, H. Purification and characterization of acid trehalase from the yeast suc2 mutant [published erratum appears in J Biol Chem 1988 Nov 5; 263(31):16512] (1988), J. Biol. Chem., 263, 8537-8543.
[Yoneyama 1987] Yoneyama, Y. Purification and properties of detergent-solubilized pig kidney trehalase (1987), Arch. Biochem. Biophys., 255, 168-175.
[Morin 1987] Morin, P.R.; Potier, M. Intestinal and renal origin of trehalase activity in rabbit amniotic fluid (1987), Biochim. Biophys. Acta, 923, 371-380.
[Dellamora-Ortiz 1986] Dellamora-Ortiz, G.M.; Ortiz, C.H.D.; Maia, J.C.C.; Panek, A.D. Partial purification and characterization of the interconvertible forms of trehalase from Saccharomyces cerevisiae (1986), Arch. Biochem. Biophys., 251, 205-214.
[Yokota 1986] Yokota, K.; Nishi, Y.; Takesue, Y. Purification and characterization of amphiphilic trehalase from rabbit small intestine (1986), Biochim. Biophys. Acta, 881, 405-414.
[Lopez 1985] Lopez, M.F.; Torrey, J.G. Purification and properties of trehalase in Frankia ArI3 (1985), Arch. Microbiol., 143, 209-215.
[Nakano 1985] Nakano, M.; Sacktor, B. Isolation and characterization of four forms of trehalase from rabbit kidney cortex (1985), J. Biochem., 97, 1329-1335.
[Galand 1984] Galand, G. Purification and characterization of kidney and intestinal brush-border membrane trehalases from the rabbit (1984), Biochim. Biophys. Acta, 789, 10-19.
[Bharadwaj 1999] Bharadwaj, G.; Maheshwari, R. A comparison of thermal characteristics and kinetic parameters of trehalase from a thermophilic and a mesophilic fungus (1999), FEMS Microbiol. Lett., 181, 187-193.
[Londesborough 1984] Londesborough, J.; Varimo, K. Characterization of two trehalases in baker's yeast (1984), Biochem. J., 219, 511-518.
[Killick 1983] Killick, K.A. Trehalase from the cellular slime mold Dictyostelium discoideum: purification and characterization of the homogeneous enzyme from myxamoebae (1983), Arch. Biochem. Biophys., 222, 561-573.
[Thevelein 1982] Thevelein, J.M.; den Hollander, J.A.; Shulman, R.C. Changes in the activity and properties of trehalase during early germination of yeast ascospores: correlation with trehalose breakdown as studied by in vivo 13C NMR (1982), Proc. Natl. Acad. Sci. USA, 79, 3503-3507.
[Bargiello 1980] Bargiello, T.A.; Grossfield, J. Electrophoretic purification of soluble trehalase from Drosophila melanogaster by selective unstacking (1980), Anal. Biochem., 101, 131-137.
[Vijayakumar 1978] Vijayakumar, P.; Ross, W.; Reese, E.T. alpha,alpha-Trehalase of Trichoderma reesei (1978), Can. J. Microbiol., 24, 1280-1283.
[Terra 1978] Terra, W.R.; Ferreira, C.; De Bianchi, A.G. Physical properties and Tris inhibition of an insect trehalase and a thermodynamic approach to the nature of its active site (1978), Biochim. Biophys. Acta, 524, 131-141.
[Nakano 1977] Nakano, M.; Sumi, Y.; Miyakawa, M. Purification and properties of trehalase from rat intestinal mucosal cells (1977), J. Biochem., 81, 1041-1049.
[Kelly 1976] Kelly, P.J.; Catley, B.J. A purification of trehalase from Saccharomyces cerevisiae (1976), Anal. Biochem., 72, 353-358.
[Talbot 1975] Talbot, B.G.; Muir, J.G.; Huber, R.E. Properties of a free and a solubilized form of bound alpha,alpha-trehalase purified from honey bee thorax (1975), Can. J. Biochem., 53, 1106-1117.
[Sasajima 1975] Sasajima, K.; Kawachi, T.; Sato, S.; Sugimura, T. Purification and properties of alpha,alpha-trehalase from the mucosa of rat small intestine (1975), Biochim. Biophys. Acta, 403, 139-146.
[van Assche 1975] van Assche, J.A.; Carlier, A.R. Some properties of trehalase from Phycomyces blakesleeanus (1975), Biochim. Biophys. Acta, 391, 154-161.
[Van Solingen 1975] Van Solingen, P.; van der Plaat, J.B. Partial purification of the protein system controlling the breakdown of trehalose in baker's yeast (1975), Biochem. Biophys. Res. Commun., 62, 553-560.
[Kalf 1958] Kalf, G.F.; Rieder, S.V. The purification and properties of trehalase (1958), J. Biol. Chem., 230, 691-698.
[Kadowaki 1996a] Kadowaki, M.K.; de Lourdes Polizeli, M.; Terenzi, H.F.; Jorge, J.A. Characterization of trehalase activities from the thermophilic fungus Scytalidium thermophilum (1996), Biochim. Biophys. Acta, 1291, 199-205.
[Biswas 1996] Biswas, N.; Ghosh, A.K. Characterization of an acid trehalase of Saccharomyces cerevisiae present in trehalase-sucrase aggregate (1996), Biochim. Biophys. Acta, 1290, 95-100.
[Temesvari 1997] Temesvari, L.A.; Cotter, D.A. Trehalase of Dictyostelium discoideum: inhibition by amino-containing analogs of trehalose and affinity purification (1997), Biochimie, 79, 229-239.
[Mansure 1992] Mansure, J.J.; Silva, J.T.; Panek, A.D. Characterization of trehalase in Rhodotorula rubra (1992), Biochem. Int., 28, 693-700.
[Mohd 1990] Mohd, H.; Honek, S.; Honek, J.F. Time-dependent inhibition of porcine kidney trehalase by aminosugars (1990), FEBS Lett., 262, 359-362.
[Su 1994] Su, Z.H.; Ikeda, M.; Sato, Y.; Saito, H.; Imai, K.; Isobe, M.; Yamashita, O. Molecular characterization of ovary trehalase of the silkworm, Bombyx mori and its transcriptional activation by diapause hormone (1994), Biochim. Biophys. Acta, 1218, 366-374.
[Buettner 1992] Buettner, R.; Birnbaum, D. Purification and characterization of trehalase from the yeast Arxula adeninivorans (1992), Zentralbl. Mikrobiol., 147, 291-296.
[Egorova 1991] Egorova, T.A.; Khomidov, K.S. Purification and properties of membrane-bound trehalase from silkworm eggs (1991), Biokhimiya, 56, 1374-1384.
[Sasai-Takedatsu 1996] Sasai-Takedatsu, M.; Taketani, S.; Nagata, N.; Furukawa, T.; Tokunaga, R.; Kojima, T.; Kobayashi, Y. Human trehalase: characterization, localization, and its increase in urine by renal proximal tubular damage (1996), Nephron, 73, 179-185.
[Repoila 1991] Repoila, F.; Gutierrez, C. Osmotic induction of the periplasmic trehalase in Escherichia coli K12: characterization of the treA gene promoter (1991), Mol. Microbiol., 5, 747-755.
[Mittenbuehler 1991] Mittenbuehler, K.; Holzer, H. Characterization of different forms of yeast acid trehalase in the secretory pathway (1991), Arch. Microbiol., 155, 217-220.
[Alizadeh 1996] Alizadeh, P.; Klionsky, D.J. Purification and biochemical characterization of the ATH1 gene product vacuolar acid trehalase, from Saccharomyces cerevisiae (1996), FEBS Lett., 391, 273-278.
[Zimmermann 1990] Zimmermann, A.L.S.; Terenzi, H.F.; Jorge, J.A. Purification and properties of an extracellular conidial trehalase from Humicola grisea var. thermoidea (1990), Biochim. Biophys. Acta, 1036, 41-46.
[De Almeida 1999] De Almeida, E.M.; de Lourdes Polizeli, M.; Terenzi, H.F.; Jorge, J.A. Biochemical characterization of a Ca2+-dependent acid trehalase activity from the thermophilic fungus Chaetomium thermophilum var. coprophilum (1999), FEMS Microbiol. Lett., 171, 11-15.
[Horlacher 1996] Horlacher, R.; Uhland, K.; Klein, W.; Ehrmann, M.; Boos, W. Characterization of a cytoplasmic trehalase of Escherichia coli (1996), J. Bacteriol., 178, 6250-6257.
[Nakano 1994] Nakano, H.; Moriwaki, M.; Washino, T.; Kino, T.; Yoshizumi, H.; Kitahara, S. Purification and some properties of a trehalase from a green alga, Lobosphaera sp. (1994), Biosci. Biotechnol. Biochem., 58, 1430-1434.
[Herzog 1990] Herzog, R.M.; Galinski, E.A.; Trueper, H.G. Degradation of the compatible solute trehalose in Ectothiorhodospira halochloris: isolation and characterization of trehalase (1990), Arch. Microbiol., 153, 600-606.
[Franco 2003] Franco, A.; Soto, T.; Vicente-Soler, J.; Paredes, V.; Madrid, M.; Gacto, M.; Cansado, J. A role for calcium in the regulation of neutral trehalase activity in the fission yeast Schizosaccharomyces pombe (2003), Biochem. J., 376, 209-217.
[Gartner 2002] Gartner, H.; Shukla, P.; Markesich, D.C.; Solomon, N.S.; Oesterreicher, T.J.; Henning, S.J. Developmental expression of trehalase: role of transcriptional activation (2002), Biochim. Biophys. Acta, 1574, 329-336.
[Lee 2001] Lee, J.H.; Tsuji, M.; Nakamura, M.; Nishimoto, M.; Okuyama, M.; Mori, H.; Kimura, A.; Matsui, H.; Chiba, S. Purification and identification of the essential ionizable groups of honeybee, Apis mellifera L., trehalase (2001), Biosci. Biotechnol. Biochem., 65, 2657-2665.
[Dmitryjuk 2003] Dmitryjuk, M.; Zoltowska, K. Purification and characterization of acid trehalase from muscle of Ascaris suum (Nematoda) (2003), Comp. Biochem. Physiol. B, 136, 61-69.
[Small 2004] Small, C.L.; Donaldson, N.; Bidochka, M.J. Nucleotide sequence variation does not relate to differences in kinetic properties of neutral trehalase from the insect pathogenic fungus Metarhizium anisopliae (2004), Curr. Microbiol., 48, 428-434.
[Beltran 2000] Beltran, F.F.; Castillo, R.; Vicente-Soler, J.; Cansado, J.; Gacto, M. Role for trehalase during germination of spores in the fission yeast Schizosaccharomyces pombe (2000), FEMS Microbiol. Lett., 193, 117-121.
[Uhland 2000] Uhland, K.; Mondigler, M.; Spiess, C.; Prinz, W.; Ehrmann, M. Determinants of translocation and folding of TreF, a trehalase of Escherichia coli (2000), J. Biol. Chem., 275, 23439-23445.
[Yarar 2000] Yarar, S.; Hamamci, H.; Bakir, U. Partial purification and characterization of neutral trehalase from commercial bakers' yeast, Saccharomyces cerevisiae (2000), J. Food Biochem., 24, 443-451.
[Murata 2001] Murata, M.; Nagai, M.; Takao, M.; Suzuki, A.; Sakai, T.; Terashita, T. Purification and characterization of an extracellular acid trehalase from Lentinula edodes (2001), Mycoscience, 42, 479-482.
[Wisser 2000] Wisser, G.; Guttenberger, M.; Hampp, R.; Nehls, U. Identification and characterization of an extracellular acid trehalase from the ectomycorrhizal fungus Amanita muscaria (2000), New Phytol., 146, 169-175.
[Müller 2001] Müller, J.; Aeschbacher, R.A.; Wingler, A.; Boller, T.; Wiemken, A. Trehalose and trehalase in Arabidopsis (2001), Plant Physiol., 125, 1086-1093.
[Paredes 2004] Paredes, V.; Franco, A.; Madrid, M.; Soto, T.; Vicente-Soler, J.; Gacto, M.; Cansado, J. Transcriptional and post-translational regulation of neutral trehalase in Schizosaccharomyces pombe during thermal stress (2004), Yeast, 21, 593-603.
[Wolska-Mitaszko 2005] Wolska-Mitaszko, B.; Molestak, E.; Malek, W. Properties of trehalase from different organs of alfalfa, Medicago sativa (2005), Acta Physiol. Plant., 27, 53-60.
[Lucio-Eterovic 2005a] Lucio-Eterovic, A.K.B.; Jorge, J.A.; Polizeli, M.de L.T.M.; Terenzi, H.F. Biochemical characterisation of the trehalase of thermophilic fungi: an enzyme with mixed properties of neutral and acid trehalase (2005), Biochim. Biophys. Acta, 1723, 201-207.
[Silva 2006] Silva, M.C.P.; Terra, W.R.; Ferreira, C. Absorption of toxic beta-glucosides produced by plants and their effects on tissue trehalase from insects (2006), Comp. Biochem. Physiol. B, 143, 367-373.
[Martins 2006] Martins, A.S.; Peixoto, D.; Paiva, L.M.C.; Panek, A.D.; Paiva, C.L.A. A simple method for obtaining reusable reactors containing immobilized trehalase: characterization of a crude trehalase preparation immobilized on chitin particles (2006), Enzyme Microb. Technol., 38, 486-492.
[de Aquino 2005] de Aquino, A.C.M.; Peixoto-Nogueira, S.C.; Jorge, J.A.; Terenzi, H.F.; Polizeli, M.de L. Characterization of an acid trehalase produced by the thermotolerant fungus Rhizopus microsporus var. rhizopodiformis: biochemical properties and immunochemical localisation (2005), FEMS Microbiol. Lett., 251, 169-175.
[Parrou 2005] Parrou, J.L.; Jules, M.; Beltran, G.; Francois, J. Acid trehalase in yeasts and filamentous fungi: localization, regulation and physiological function (2005), FEMS Yeast Res., 5, 503-511.
[Dmitryjuk 2005] Dmitryjuk, M.; Zoltowska, K.; Lopienska-Biernat, E. The properties of trehalose hydrolyzing enzymes from tissues extracts of Ascaris suum (Nematoda) (2005), Helminthologia, 42, 15-20.
[Silva 2004] Silva, M.C.P.; Terra, W.R.; Ferreira, C. The role of carboxyl, guanidine and imidazole groups in catalysis by a midgut trehalase purified from an insect larvae (2004), Insect Biochem. Mol. Biol., 34, 1089-1099.
[Mitsumasu 2005] Mitsumasu, K.; Azuma, M.; Niimi, T.; Yamashita, O.; Yaginuma, T. Membran-penetrating trehalase from silkworm Bombyx mori. Molecular cloning and localization in larval midgut (2005), Insect Mol. Biol., 14, 501-508.
[Pedreno 2004] Pedreno, Y.; Maicas, S.; Arguelles, J.C.; Sentandreu, R.; Valentin, E. The ATC1 gene encodes a cell wall-linked acid trehalase required for growth on trehalose in Candida albicans (2004), J. Biol. Chem., 279, 40852-40860.
[Garcia 2005] Garcia, N.A.T.; Iribarne, C.; Lopez, M.; Herrera-Cervera, J.A.; Lluch, C. Physiological implications of trehalase from Phaseolus vulgaris root nodules: partial purification and characterization (2005), Plant Physiol. Biochem., 43, 355-361.
[Gibson 2007] Gibson, R.P.; Gloster, T.M.; Roberts, S.; Warren, R.A.; Storch de Gracia, I.; Garcia, A.; Chiara, J.L.; Davies, G.J. Molecular basis for trehalase inhibition revealed by the structure of trehalase in complex with potent inhibitors (2007), Angew. Chem., 46, 4115-4119.
[Jules 2008] Jules, M.; Beltran, G.; Francois, J.; Parrou, J.L. New insights into trehalose metabolism by Saccharomyces cerevisiae: NTH2 encodes a functional cytosolic trehalase, and deletion of TPS1 reveals Ath1p-dependent trehalose mobilization (2008), Appl. Environ. Microbiol., 74, 605-614.
[Lee 2007] Lee, J.H.; Saito, S.; Mori, H.; Nishimoto, M.; Okuyama, M.; Kim, D.; Wongchawalit, J.; Kimura, A.; Chiba, S. Molecular cloning of cDNA for trehalase from the European honeybee, Apis mellifera L., and its heterologous expression in Pichia pastoris (2007), Biosci. Biotechnol. Biochem., 71, 2256-2265.
[Basu 2008] Basu, A.; Chaudhuri, P.; Malakar, D.; Ghosh, A.K. Co-purification of glucanase with acid trehalase-invertase aggregate in Saccharomyces cerevisiae (2008), Biotechnol. Lett., 30, 299-304.
[Jorge 2007] Jorge, C.D.; Sampaio, M.M.; Hreggvidsson, G.O.; Kristjanson, J.K.; Santos, H. A highly thermostable trehalase from the thermophilic bacterium Rhodothermus marinus (2007), Extremophiles, 11, 115-122.
[Carroll 2007] Carroll, J.D.; Pastuszak, I.; Edavana, V.K.; Pan, Y.T.; Elbein, A.D. A novel trehalase from Mycobacterium smegmatis - purification, properties, requirements (2007), FEBS J., 274, 1701-1714.
[Frison 2007] Frison, M.; Parrou, J.L.; Guillaumot, D.; Masquelier, D.; Francois, J.; Chaumont, F.; Batoko, H. The Arabidopsis thaliana trehalase is a plasma membrane-bound enzyme with extracellular activity (2007), FEBS Lett., 581, 4010-4016.
[Panni 2008] Panni, S.; Landgraf, C.; Volkmer-Engert, R.; Cesareni, G.; Castagnoli, L. Role of 14-3-3 proteins in the regulation of neutral trehalase in the yeast Saccharomyces cerevisiae (2008), FEMS Yeast Res., 8, 53-63.
[Jorge 2008] Jorge, C.D.; Fonseca, L.L.; Boos, W.; Santos, H. Role of periplasmic trehalase in uptake of trehalose by the thermophilic bacterium Rhodothermus marinus (2008), J. Bacteriol., 190, 1871-1878.
[Zhao 2006] Zhao, H.; Charnley, A.K.; Wang, Z.; Yin, Y.; Li, Z.; Li, Y.; Cao, Y.; Peng, G.; Xia, Y. Identification of an extracellular acid trehalase and its gene involved in fungal pathogenesis of Metarhizium anisopliae (2006), J. Biochem., 140, 319-327.
[Huang 2006] Huang, J.; Furusawa, T.; Sadakane, K.; Sugimura, Y. Purification and properties of two types of soluble trehalases from embryonic larvae of the silkworm, Bombyx mori (2006), J. Insect Biotechnol. Sericol., 75, 1-8.
[Vicente-Soler 2007] Vicente-Soler, J.; Soto, T.; Madrid, M.; Nunez, A.; Cansado, J.; Gacto, M. Solubilization and characterization of a cell wall-bound trehalase from ascospores of the fission yeast Schizosaccharomyces pombe (2007), Microbiol. Res., 164, 304-311.
[Pedreno 2007] Pedreno, Y.; Gonzalez-Parraga, P.; Martinez-Esparza, M.; Sentandreu, R.; Valentin, E.; Argueelles, J.C. Disruption of the Candida albicans ATC1 gene encoding a cell-linked acid trehalase decreases hypha formation and infectivity without affecting resistance to oxidative stress (2007), Microbiology, 153, 1372-1381.
[Wolska-Mitaszko 2007] Wolska-Mitaszko, B.; Jaroszuk-Scisei, J.; Pszeniczna, K. Isoforms of trehalase and invertase of Fusarium oxysporum (2007), Mycol. Res., 111, 456-465.
[Ocon 2007] Ocon, A.; Hampp, R.; Requena, N. Trehalose turnover during abiotic stress in arbuscular mycorrhizal fungi (2007), New Phytol., 174, 879-891.
[Liu 2007] Liu, Y.; Wang, Z.; Yin, Y.; Cao, Y.; Zhao, H.; Xia, Y. Expression, purification, and characterization of recombinant Metarhizium anisopliae acid trehalase in Pichia pastoris (2007), Protein Expr. Purif., 54, 66-72.
[Ouyang 2009] Ouyang, Y.; Xu, Q.; Mitsui, K.; Motizuki, M.; Xu, Z. Human trehalase is a stress responsive protein in Saccharomyces cerevisiae (2009), Biochem. Biophys. Res. Commun., 379, 621-625.
[Sanchez-Fresneda 2009] Sanchez-Fresneda, R.; Gonzalez-Parraga, P.; Esteban, O.; Laforet, L.; Valentin, E.; Argueelles, J.C. On the biochemical classification of yeast trehalases: Candida albicans contains two enzymes with mixed features of neutral and acid trehalase activities (2009), Biochem. Biophys. Res. Commun., 383, 98-102.
[Tang 2008] Tang, B.; Chen, X.; Liu, Y.; Tian, H.; Liu, J.; Hu, J.; Xu, W.; Zhang, W. Characterization and expression patterns of a membrane-bound trehalase from Spodoptera exigua (2008), BMC Mol. Biol., 9, 51.
[Garre 2009a] Garre, E.; Perez-Torrado, R.; Gimeno-Alcaniz, J.V.; Matallana, E. Acid trehalase is involved in intracellular trehalose mobilization during postdiauxic growth and severe saline stress in Saccharomyces cerevisiae (2009), FEMS Yeast Res., 9, 52-62.
[Lopez 2008] Lopez, M.; Tejera, N.A.; Iribarne, C.; Lluch, C.; Herrera-Cervera, J.A. Trehalose and trehalase in root nodules of Medicago truncatula and Phaseolus vulgaris in response to salt stress (2008), Physiol. Plant., 134, 575-582.
[Buts 2008] Buts, J.P.; Stilmant, C.; Bernasconi, P.; Neirinck, C.; De Keyser, N. Characterization of alpha,alpha-trehalase released in the intestinal lumen by the probiotic Saccharomyces boulardii (2008), Scand. J. Gastroenterol., 43, 1489-1496.
[Yoshida 2009] Yoshida, T.; Sakamoto, T. Water-stress induced trehalose accumulation and control of trehalase in the cyanobacterium Nostoc punctiforme IAM M-15 (2009), J. Gen. Appl. Microbiol., 55, 135-145.
[Mori 2009] Mori, H.; Lee, J.H.; Okuyama, M.; Nishimoto, M.; Ohguchi, M.; Kim, D.; Kimura, A.; Chiba, S. Catalytic reaction mechanism based on alpha-secondary deuterium isotope effects in hydrolysis of trehalose by European honeybee trehalase (2009), Biosci. Biotechnol. Biochem., 73, 2466-2473.
[He 2009] He, S.; Bystricky, K.; Leon, S.; Francois, J.M.; Parrou, J.L. The Saccharomyces cerevisiae vacuolar acid trehalase is targeted at the cell surface for its physiological function (2009), FEBS J., 276, 5432-5446.
[Silva 2009] Silva, M.C.; Ribeiro, A.F.; Terra, W.R.; Ferreira, C. Sequencing of Spodoptera frugiperda midgut trehalases and demonstration of secretion of soluble trehalase by midgut columnar cells (2009), Insect Mol. Biol., 18, 769-784.
[Gu 2009] Gu, J.; Shao, Y.; Zhang, C.; Liu, Z.; Zhang, Y. Characterization of putative soluble and membrane-bound trehalases in a hemipteran insect, Nilaparvata lugens (2009), J. Insect Physiol., 55, 997-1002.
[Garre 2009b] Garre, E.; Matallana, E. The three trehalases Nth1p, Nth2p and Ath1p participate in the mobilization of intracellular trehalose required for recovery from saline stress in Saccharomyces cerevisiae (2009), Microbiology, 155, 3092-3099.
[Jin 2009] Jin, L.; Zheng, Y. Inhibitory effects of validamycin compounds on the termites trehalase (2009), Pestic. Biochem. Physiol., 95, 28-32.
[Chen 2010] Chen, J.; Tang, B.; Chen, H.; Yao, Q.; Huang, X.; Chen, J.; Zhang, D.; Zhang, W. Different functions of the insect soluble and membrane-bound trehalase genes in chitin biosynthesis revealed by RNA interference (2010), PLoS ONE, 5, e10133.
[Cardona 2010] Cardona, F.; Goti, A.; Parmeggiani, C.; Parenti, P.; Forcella, M.; Fusi, P.; Cipolla, L.; Roberts, S.M.; Davies, G.J.; Gloster, T.M. Casuarine-6-O-alpha-D-glucoside and its analogues are tight binding inhibitors of insect and bacterial trehalases (2010), Chem. Commun. (Camb. ), 46, 2629-2631.
[Forcella 2010] Forcella, M.; Cardona, F.; Goti, A.; Parmeggiani, C.; Cipolla, L.; Gregori, M.; Schirone, R.; Fusi, P.; Parenti, P. A membrane-bound trehalase from Chironomus riparius larvae: purification and sensitivity to inhibition (2010), Glycobiology, 20, 1186-1195.
[Silva 2010] Silva, M.C.; Terra, W.R.; Ferreira, C. The catalytic and other residues essential for the activity of the midgut trehalase from Spodoptera frugiperda (2010), Insect Biochem. Mol. Biol., 40, 733-741.
[Ujita 2011] Ujita, M.; Yamanaka, M.; Maeno, Y.; Yoshida, K.; Ohshio, W.; Ueno, Y.; Banno, Y.; Fujii, H.; Okumura, H. Expression of active and inactive recombinant soluble trehalase using baculovirus-silkworm expression system and their glycan structures (2011), J. Biosci. Bioeng., 111, 22-25.
[Kamei 2011] Kamei, Y.; Hasegawa, Y.; Niimi, T.; Yamashita, O.; Yaginuma, T. Trehalase-2 protein contributes to trehalase activity enhanced by diapause hormone in developing ovaries of the silkworm, Bombyx mori (2011), J. Insect Physiol., 57, 608-613.
[Liu 2011] Liu, Q.; Ying, S.H.; Feng, M.G. Characterization of Beauveria bassiana neutral trehalase (BbNTH1) and recognition of crucial stress-responsive elements to control its expression in response to multiple stresses (2011), Microbiol. Res., 166, 282-293.
[Lahiri 2012] Lahiri, S.; Basu, A.; Sengupta, S.; Banerjee, S.; Dutta, T.; Soren, D.; Chattopadhyay, K.; Ghosh, A.K. Purification and characterization of a trehalase-invertase enzyme with dual activity from Candida utilis (2012), Arch. Biochem. Biophys., 522, 90-99.
[Santos 2012] Santos, R.; Alves-Bezerra, M.; Rosas-Oliveira, R.; Majerowicz, D.; Meyer-Fernandes, J.R.; Gondim, K.C. Gene identification and enzymatic properties of a membrane-bound trehalase from the ovary of Rhodnius prolixus (2012), Arch. Insect Biochem. Physiol., 81, 199-213.
[Cipolla 2014] Cipolla, L.; Sgambato, A.; Forcella, M.; Fusi, P.; Parenti, P.; Cardona, F.; Bini, D. N-Bridged 1-deoxynojirimycin dimers as selective insect trehalase inhibitors (2014), Carbohydr. Res., 389, 46-49.
[Zou 2013] Zou, Q.; Wei, P.; Xu, Q.; Zheng, H.Z.; Tang, B.; Wang, S.G. cDNA cloning and characterization of two trehalases from Spodoptera litura (Lepidoptera; Noctuidade) (2013), Genet. Mol. Res., 12, 901-915.
[Gomez 2013] Gomez, A.; Cardoso, C.; Genta, F.A.; Terra, W.R.; Ferreira, C. Active site characterization and molecular cloning of Tenebrio molitor midgut trehalase and comments on their insect homologs (2013), Insect Biochem. Mol. Biol., 43, 768-780.
[Kosciow 2014] Kosciow, K.; Zahid, N.; Schweiger, P.; Deppenmeier, U. Production of a periplasmic trehalase in Gluconobacter oxydans and growth on trehalose (2014), J. Biotechnol., 189C, 27-35.
[Barraza 2013] Barraza, A.; Sanchez, F. Trehalases: a neglected carbon metabolism regulator? (2013), Plant Signal. Behav., 8, e24778.
[Chen 2014] Chen, X.; Quan, Y.; Wang, H.; Luo, H. Trehalase regulates neuroepithelial stem cell maintenance and differentiation in the Drosophila optic lobe (2014), PLoS ONE, 9, e101433.
[Svanstroem 2013] Svanstroem, A.; Melin, P. Intracellular trehalase activity is required for development, germination and heat-stress resistance of Aspergillus niger conidia (2013), Res. Microbiol., 164, 91-99.
[Kord 2013] Kord, M.; Youssef, E.; Ahmed, H.; Qaid, E. Purification and characterization of trehalase from seeds of chickpea (Cicer arietinum L.) (2013), Turk. J. Biol., 37, 661-669.
[Cardello 1994] Cardello, L.; Terenzi, H. F.; Jorge, J. A. A cytosolic trehalase from the thermophilic fungus Humicola grisea var. thermoidea (1994), Microbiology, 140, 1671-1677.
[Kadowaki 1996b] Kadowaki, M.K.; Polizeli, M.L.; Terenzi, H.F.; Jorge, J.A. Characterization of trehalase activities from the thermophilic fungus Scytalidium thermophilum (1996), Biochim. Biophys. Acta, 1291, 199-205 .
[Lucio-Eterovic 2005b] Lucio-Eterovic, A.K.; Jorge, J.A.; Polizeli, M.d.e. .L.; Terenzi, H.F. Biochemical characterisation of the trehalase of thermophilic fungi an enzyme with mixed properties of neutral and acid trehalase (2005), Biochim. Biophys. Acta, 1723, 201-207 .
[Maicas 2016] Maicas, S.; Guirao-Abad, J.; Argüelles, J. Yeast trehalases Two enzymes, one catalytic mission (2016), Biochim. Biophys. Acta, 1860, 2249-2254 .
[Drikic 2018] Drikic, M.; De Buck, J. Split trehalase as a versatile reporter for a wide range of biological analytes (2018), Biotechnol. Bioeng., 115, 1128-1136 .
[Cheng 2016] Cheng, Q.; Gao, H.; Hu, N. A trehalase from Zunongwangia sp. characterization and improving catalytic efficiency by directed evolution (2016), BMC Biotechnol., 16, 9 .
[Adhav 2019] Adhav, A.; Harne, S.; Bhide, A.; Giri, A.; Gayathri, P.; Joshi, R. Mechanistic insights into enzymatic catalysis by trehalase from the insect gut endosymbiont Enterobacter cloacae (2019), FEBS J., 286, 1700-1716 .
[Huo 2018] Huo, D.; Jiang, X.; Wu, X.; Ren, C.; Yu, Z.; Liu, J.; Li, H.; Ruan, Y.; Wen, J.; Chen, T.; Hu, C. First echinoderm trehalase from a tropical sea cucumber (Holothuria leucospilota) Molecular cloning and mRNA expression in different tissues, embryonic and larval stages, and under a starvation challenge (2018), Gene, 665, 74-81 .
[Pavanelo 2018] Pavanelo, D.B.; Houle, S.; Matter, L.B.; Dozois, C.M.; Horn, F. The periplasmic trehalase affects type 1 fimbria production and virulence of extraintestinal pathogenic Escherichia coli strain MT78 (2018), Infect. Immun., 86, e00241-18 .
[Adhav 2018] Adhav, A.S.; Kokane, S.R.; Joshi, R.S. Functional characterization of Helicoverpa armigera trehalase and investigation of physiological effects caused due to its inhibition by validamycin A formulation (2018), Int. J. Biol. Macromol., 112, 638-647 .
[Ai 2018a] Ai, D.; Cheng, S.; Chang, H.; Yang, T.; Wang, G.; Yu, C. Gene cloning, prokaryotic expression, and biochemical characterization of a soluble trehalase in Helicoverpa armigera Huebner (Lepidoptera Noctuidae) (2018), J. Insect Sci., 18, 22.
[Lee 2018] Lee, J.; Lee, A.; Moon, K.; Choi, K.H.; Cha, J. Saci_1816 A Trehalase that catalyzes trehalose degradation in the thermoacidophilic crenarchaeon Sulfolobus acidocaldarius (2018), J. Microbiol. Biotechnol., 28, 909-916 .
[Ai 2018b] Ai, D.; Cheng, S.; Chang, H.; Yang, T.; Wang, G.; Yu, C. Gene cloning, prokaryotic expression, and biochemical characterization of a soluble trehalase in Helicoverpa armigera Huebner (Lepidoptera Noctuidae) (2018), J. Insect Sci., 18, 22 .
[Sakaguchi 2020] Sakaguchi, M. Diverse and common features of trehalases and their contributions to microbial trehalose metabolism (2020), Appl. Microbiol. Biotechnol., 104, 1837-1847.
[Van Ende 2021] Van Ende, M.; Timmermans, B.; Vanreppelen, G.; Siscar-Lewin, S.; Fischer, D.; Wijnants, S.; Romero, C.L.; Yazdani, S.; Rogiers, O.; Demuyser, L.; Van Zeebroeck, G.; Cen, Y.; Kuchler, K.; Brunke, S.; Van Dijck, P. The involvement of the Candida glabrata trehalase enzymes in stress resistance and gut colonization (2021), Virulence, 12, 329-345.